Text mining of the figure suggests these Homo sapiens genes: TYK2, JAK1, STAT1, STAT3

Caption: The mechanism of IL-22, IL-22receptor as well as IL-22BP and signaling pathway. IL-22receptor is consist of two parts, IL-10R2 and IL-22R1. The relationship among IL-22, IL-22receptor and IL-22BP is displayed in extracellular domain and the signaling pathways are shown in cytosol and nucleus.
Paper: Interleukin-22, a potent target for treatment of non-autoimmune diseases. Yue Zheng, et al. Hum Vaccin Immunother. 2018;14(12):2811-2819. PMC6343613, F1
Pathway figure: Mechanism of IL-22, IL-22receptor as well as IL-22BP and signaling pathway
